galca (ZFIN:ZDB-GENE-040724-243)
Organism: Danio rerio
Type: Gene Ontology causal activity model

Annotated activities:
- galca has galactosylceramidase activity [PMID 24463171]
Other statements:
- galca (located in lysosome) [PMID 24463171]